MNXR137786: Pseudomonas lipid A reaction 2

Reaction: 2 Dodecanoyl-ACP + Pseudomonas aeruginosa Lipid A precursor = 2 ACP + Pseudomonas aeruginosa Lipid A
Not balanced or not checked.
Compounds:
- Dodecanoyl-ACP (MNXM726235; seedM:cpd11468)
- Pseudomonas aeruginosa Lipid A precursor (MNXM9063; seedM:cpd17068)
- ACP (MNXM740696; seedM:cpd11493)
- Pseudomonas aeruginosa Lipid A (MNXM9062; seedM:cpd17066)

The same reaction in each source database:
- ModelSEED rxn13873 (Pseudomonas lipid A reaction 2; PA_LIPDA_2): 2 Dodecanoyl-ACP + Pseudomonas aeruginosa Lipid A precursor = 2 ACP + Pseudomonas aeruginosa Lipid A
